Regulon: KdgR regulon
Species: Enterobacter sp. 638
Database: RegPrecise 3
Biological process: Pectin and polygalacturonate utlization
Effector: 2-keto-3-deoxygluconate
Regulator family: IclR
Regulator locus tag: Ent638_2397
Regulog: KdgR - Enterobacteriales
Regulator type: Transcription factor
Regulation mode: repressor (activator)
Size: 30 genes in 21 operons
Method: comparative genomics reconstruction; positions are relative to the first gene's start codon

Regulated operons:
Operon yeeO
  Site: ATTTGAAATGTAGTTTCAACT at -74 (score 5)
  yeeO (Ent638_2574): predicted multidrug efflux system, MATE family
Operon ppsA
  Site: AAATGAAATGGTGTTTTTAAT at -249 (score 5.3)
  ppsA (Ent638_1745): Phosphoenolpyruvate synthase (EC 2.7.9.2)
Operon ppsR
  Site: ATTAAAAACACCATTTCATTT at -107 (score 5.3)
  ppsR (Ent638_1744): PEP synthetase regulatory protein
Operon kdgF
  Site: AATTAAAACAATGTTTCACTA at -38 (score 5.5)
  kdgF (Ent638_3287): Pectin degradation protein KdgF
Operon rhiT-rhiN
  Site: AAAAGAAACGCTGTTTTATAA at -189 (score 5.6)
  rhiT (Ent638_2444): Rhamnogalacturonide transporter
  rhiN (Ent638_2443): Rhamnogalacturonyl hydrolase (EC 3.2.1.172)
Operon ogl
  Site: CATTGAAACGTCGTTTTGATA at -105 (score 5)
  ogl (Ent638_3297): Oligogalacturonate lyase (EC 4.2.2.6)
Operon togM-togN-togA-togB-ogl
  Site: AATTAAAACGCCGTTTTACAA at -226 (score 5.1)
  togM (Ent638_3289): oligogalacturonide ABC transporter, inner membrane permease
  togN (Ent638_3290): oligogalacturonide ABC transporter, inner membrane permease
  togA (Ent638_3291): oligogalacturonide ABC transporter, ATP-binding component
  togB (Ent638_3292): oligogalacturonide ABC transporter, solute-binding periplasmic protein
  ogl (Ent638_3293): Oligogalacturonate lyase (EC 4.2.2.6)
Operon kdgX
  Site: AATTGAAACGTCATTTTATTT at -33 (score 5.9)
  kdgX (Ent638_0375): predicted 2-keto-3-deoxygluconate permease
Operon yjgK
  Site: AAATGAAACATTGTTTTATAT at -34 (score 6)
  yjgK (Ent638_0453): cytoplasmic protein involved in polygalacturonate utilization
Operon kdgT
  Site: AACTAAAACATTGTTTTATTT at -232 (score 5.8)
  kdgT (Ent638_0314): 2-keto-3-deoxygluconate permease
Operon rhiA-rhiB-rhiC
  Sites: TTTCAAACCATCGTTTCAAAA at -134 (score 4.5); AACTAAAACAACGTTTTAACG at -49 (score 4.8)
  rhiA (Ent638_3876): predicted rhamnogalacturonide TRAP transporter, substrate-binding subunit
  rhiB (Ent638_3875): predicted rhamnogalacturonide TRAP transporter, small transmembrane subunit
  rhiC (Ent638_3874): predicted rhamnogalacturonide TRAP transporter, large transmembrane subunit
Operon kdgM
  Sites: AAATAAAATGCAGTTCCATAA at -54 (score 4.9); AAACGAAATGACATTTTAATT at -33 (score 5.4)
  kdgM (Ent638_3298): Oligogalacturonate-specific porin protein KdgM
Operon kduD2
  Site: TTTTAAAACATCATTTCATTT at -94 (score 5.6)
  kduD2 (Ent638_1716): 2-deoxy-D-gluconate 3-dehydrogenase (EC 1.1.1.125)
Operon pykF
  Site: TTTTGAAACGCCGTTTCCATT at -286 (score 5.1)
  pykF (Ent638_1768): Pyruvate kinase (EC 2.7.1.40)
Operon kdgK
  Site: TTATGGAACGACGTTTTAATA at -84 (score 5.1)
  kdgK (Ent638_3923): 2-dehydro-3-deoxygluconate kinase (EC 2.7.1.45)
Operon kduI-kduD
  Sites: AACTGAAACAACGTTTTAAAT at -127 (score 5.4); AATCGGAACATTGTTTCGTTA at -60 (score 5)
  kduI (Ent638_3296): 4-deoxy-L-threo-5-hexosulose-uronate ketol-isomerase (EC 5.3.1.17)
  kduD (Ent638_3295): 2-deoxy-D-gluconate 3-dehydrogenase (EC 1.1.1.125)
Operon pelX
  Sites: AAGCAAAACAACGTTTTAATT at -102 (score 5.2); AAAAGAAACGACGTTTCATCT at -60 (score 5.7)
  pelX (Ent638_4134): Pectate disaccharide-lyase
Operon setC
  Site: TTTTGAAATGCTATTTTGATT at -109 (score 4.9)
  setC (Ent638_2764): lactose/glucose efflux system
Operon tpfX
  Site: GGATGAAACGCTGTTTTAAAT at -42 (score 5)
  tpfX (Ent638_2477): ThiJ/PfpI-family hypothetical protein
Operon kdgM-pelP
  Site: TCTCAAAACATCATTTCATTT at -304 (score 4.9)
  kdgM (Ent638_0483): Oligogalacturonate-specific porin protein KdgM
  pelP (Ent638_0482): Exopolygalacturonate lyase (EC 4.2.2.9)
Operon eda
  Site: TATTGGACCGCTGTTTCAAAA at -362 (score 4.5)
  eda (Ent638_2419): 2-dehydro-3-deoxyphosphogluconate aldolase (EC 4.1.2.14)
